Reactions of EC class 1.5.3 outside named pathways (BKMS-react)

- N6-methyl-lysine oxidase (EC 1.5.3.4): N6-methyl-L-lysine + H2O + O2 = L-lysine + formaldehyde + H2O2
   note: natural substrates
   ids: KEGG R00612; MetaCyc N6-METHYL-LYSINE-OXIDASE-RXN; BRENDA BR36908
- (S)-6-hydroxynicotine oxidase (EC 1.5.3.5): (S)-6-hydroxynicotine + H2O + O2 = 1-(6-hydroxypyridin-3-yl)-4-(methylamino)butan-1-one + H2O2
   note: two-step reaction (see R11048+R11049); natural substrates
   ids: KEGG R03202; MetaCyc S-6-HYDROXYNICOTINE-OXIDASE-RXN; BRENDA BR36909
- (R)-6-hydroxynicotine oxidase (EC 1.5.3.6): (R)-6-hydroxynicotine + H2O + O2 = 1-(6-hydroxypyridin-3-yl)-4-(methylamino)butan-1-one + H2O2
   note: natural substrates
   ids: KEGG R07170; MetaCyc R-6-HYDROXYNICOTINE-OXIDASE-RXN; BRENDA BR36910
- N8-acetylspermidine oxidase (propane-1,3-diamine-forming) (EC 1.5.3.15): N8-acetylspermidine + O2 + H2O = propane-1,3-diamine + 4-acetamidobutanal + H2O2
   note: natural substrates
   ids: KEGG R09075; MetaCyc RXN-10463; BRENDA BR49073
- L-saccharopine oxidase (EC 1.5.3.18): N6-(L-1,3-dicarboxypropyl)-L-lysine + H2O + O2 = (S)-2-amino-6-oxohexanoate + L-glutamate + H2O2
   note: natural substrates
   ids: MetaCyc RXN-10744; SABIO-RK 12707; BRENDA BR49438
- N-alkylglycine oxidase (EC 1.5.3.20): N-alkylglycine + H2O + O2 = alkylamine + glyoxalate + H2O2
   note: natural substrates, generic
   ids: MetaCyc RXN-13339; BRENDA BR50153
- coenzyme F420H2 oxidase (EC 1.5.3.22): 2 reduced coenzyme F420 + O2 = 2 oxidized coenzyme F420 + 2 H2O
   note: natural substrates, generic, protein
   ids: MetaCyc RXN-14991; BRENDA BR50822
- fructosyl amine oxidase (glucosone-forming) (EC 1.5.3.25): an N-(1-deoxy-D-fructos-1-yl)amine + O2 = a 2-[(3S,4R,5R)-3,4,5,6-tetrahydroxy-2-oxohexylidene]amine + H2O2
   note: natural substrates
   ids: MetaCyc RXN-22784; BRENDA BR53444
- fructosyl amine oxidase (fructosamine-forming) (EC 1.5.3.26): an N-(1-deoxy-D-fructos-1-yl)amine + O2 + H2O = (1-deoxy-D-fructos-1-yl)amine + an aldehyde + H2O2
   note: natural substrates
   ids: MetaCyc RXN-22786; BRENDA BR53446
- non-specific polyamine oxidase (EC 1.5.3.17); (S)-6-hydroxynicotine oxidase (EC 1.5.3.5): benzylamine + H2O + O2 = benzaldehyde + NH3 + H2O2
   note: natural substrates
   ids: MetaCyc RXN-18951; SABIO-RK 7043; BRENDA BS259107
- N1-acetylpolyamine oxidase (EC 1.5.3.13): N1,N12-diacetylspermine + O2 + H2O = N1-acetylspermidine + 3-acetamidopropanal + H2O2
   note: A flavoprotein (FAD). This enzyme, encoded by the |FRAME: G-11042| gene, is found in mammalian peroxisomes and oxidizes N(1)-acetylated polyamines at the exo (three-carbon) side of the secondary amine, forming |FRAME: CPD-10687|. Since the products of the reactions are deacetylated polyamines, this process is known as polyamine back-conversion.  The enzyme also catalyzes the reaction: |FRAME: RXN-10460| |CITS: [12477380]|.  The enzyme has no or very weak activity with |FRAME: SPERMINE| or |FRAME: SPERMIDINE| in absence of aldehydes. However, in presence of aldehydes the enzyme also catalyzes the reactions:  |FRAME:RXN-9015| and (with weak efficiency) |FRAME: RXN-12089| |CITS: [15611107]|.; natural substrates
   ids: MetaCyc RXN-10460; BRENDA BS259329
- sarcosine oxidase (formaldehyde-forming) (EC 1.5.3.1); N-methyl-L-amino-acid oxidase (EC 1.5.3.2): alpha-N-methyl-L-tryptophan + O2 + H2O = L-tryptophan + formaldehyde + H2O2
   note: natural substrates
   ids: MetaCyc RXN0-301; SABIO-RK 7294; BRENDA BS259340
- dimethylglycine oxidase (EC 1.5.3.10): N,N-dimethylglycine + H2O + O2 = sarcosine + formaldehyde + H2O2
   note: natural substrates
   ids: MetaCyc DIMETHYLGLYCINE-OXIDASE-RXN; SABIO-RK 1717; BRENDA BS260502
- N-alkylglycine oxidase (EC 1.5.3.20): sarcosine + H2O + O2 = glyoxylate + methylamine + H2O2
   note: A flavoenzyme containing non-covalently bound FAD. The enzyme from |FRAME: TAX-1423| is active with |FRAME: GLY|, |FRAME: SARCOSINE|, |FRAME: CPD-10490|, |FRAME: D-ALANINE|, |FRAME: CPD0-1952|, |FRAME: D-PROLINE|, |FRAME: CPD-11619| and |FRAME: CPD-14303|. It differs from |FRAME: D-AMINO-ACID-OXIDASE-RXN "EC 1.4.3.3, D-amino-acid oxidase"|, due to its activity on sarcosine and D-pipecolate.; natural substrates
   ids: KEGG R05862; MetaCyc RXN-8673; SABIO-RK 5451; BRENDA BS289398
- N-alkylglycine oxidase (EC 1.5.3.20): N-ethylglycine + H2O + O2 = glyoxylate + ethylamine + H2O2
   note: A flavoenzyme containing non-covalently bound FAD. The enzyme from |FRAME: TAX-1423| is active with |FRAME: GLY|, |FRAME: SARCOSINE|, |FRAME: CPD-10490|, |FRAME: D-ALANINE|, |FRAME: CPD0-1952|, |FRAME: D-PROLINE|, |FRAME: CPD-11619| and |FRAME: CPD-14303|. It differs from |FRAME: D-AMINO-ACID-OXIDASE-RXN "EC 1.4.3.3, D-amino-acid oxidase"|, due to its activity on sarcosine and D-pipecolate.; natural substrates
   ids: KEGG R05863; MetaCyc RXN-8674; BRENDA BS289399
- fructosyl amine oxidase (glucosone-forming) (EC 1.5.3.25): fructosyl glycine + O2 + H2O = glucosone + glycine + H2O2
   note: natural substrates
   ids: MetaCyc RXN-22781; BRENDA BS462507
- fructosyl amine oxidase (glucosone-forming) (EC 1.5.3.25): fructosyl L-valine + O2 + H2O = glucosone + L-valine + H2O2
   note: natural substrates
   ids: MetaCyc RXN-22787; BRENDA BS462513,BS462516
- N-methyl-L-amino-acid oxidase (EC 1.5.3.2): an N-methyl-L-amino acid + H2O + O2 = an L-amino acid + formaldehyde + H2O2
   note: general reaction; natural substrates, generic
   ids: KEGG R01264; BRENDA BR36907
- fructosyl amine oxidase (glucosone-forming) (EC 1.5.3.25): an N-(1-deoxy-D-fructos-1-yl)amine + O2 + H2O = D-glucosone + an amine + H2O2
   note: natural substrates
   ids: MetaCyc RXN-22783; BRENDA BR53443
- fructosyl amine oxidase (glucosone-forming) (EC 1.5.3.25): a 2-[(3S,4R,5R)-3,4,5,6-tetrahydroxy-2-oxohexylidene]amine + H2O = D-glucosone + an amine
   note: natural substrates
   ids: MetaCyc RXN-22785; BRENDA BR53445
- spermine oxidase (EC 1.5.3.16): norspermine + dioxygen + H2O = norspermidine + 3-aminopropanal + hydrogen peroxide
   note: natural substrates
   ids: MetaCyc RXN-10464; SABIO-RK 11362
-  (EC 1.5.3): tRNA containing 5-carboxymethylaminomethyl-2-thiouridine + Oxygen + H2O <=> tRNA containing 5-(aminomethyl)-2-thiouridine + Glyoxylate + Hydrogen peroxide
   note: natural substrates, generic, nucleotide
   ids: KEGG R08702
-  (EC 1.5.3): (R,S)-Nicotine + Oxygen <=> N-Methylmyosmine + Hydrogen peroxide
   note: natural substrates
   ids: 
-  (EC 1.5.3): (R,S)-Nicotine + H2O + Oxygen <=> Pseudooxynicotine + Hydrogen peroxide
   note: natural substrates
   ids: 
- N-methyl-L-amino-acid oxidase (EC 1.5.3.2): Nalpha-methyl L-amino acid + dioxygen + H2O = L-amino acid + formaldehyde + hydrogen peroxide
   note: natural substrates, generic
   ids: MetaCyc N-METHYL-L-AMINO-ACID-OXIDASE-RXN
- polyamine oxidase (propane-1,3-diamine-forming) (EC 1.5.3.14): N1-acetylspermine + dioxygen + H2O = N-(3-acetamidopropyl)-4-aminobutanal + propane-1,3-diamine + hydrogen peroxide
   note: natural substrates
   ids: MetaCyc RXN-10465
- fructosyl amine oxidase (glucosone-forming) (EC 1.5.3.25): N-(1-deoxy-D-fructos-1-yl)-L-glutamine + dioxygen + H2O = D-glucosone + L-glutamine + hydrogen peroxide
   note: natural substrates
   ids: MetaCyc RXN-22793
- fructosyl amine oxidase (fructosamine-forming) (EC 1.5.3.26): N6-(1-deoxy-D-fructos-1-yl)-L-lysine + dioxygen + H2O = (1-deoxy-D-fructos-1-yl)amine + (S)-2-amino-6-oxohexanoate + hydrogen peroxide
   note: natural substrates
   ids: MetaCyc RXN-22794
- fructosyl amine oxidase (fructosamine-forming) (EC 1.5.3.26): N-(1-deoxy-D-fructos-1-yl)-6-aminohexanoate + dioxygen + H2O = (1-deoxy-D-fructos-1-yl)amine + 6-oxohexanoate + hydrogen peroxide
   note: natural substrates
   ids: MetaCyc RXN-22795
- (S)-6-hydroxynicotine oxidase (EC 1.5.3.5): 6-hydroxy-L-nicotine + H2O + O2 = 6-hydroxy-N-methylmyosmine + NH3 + H2O2
   note: natural substrates
   ids: BRENDA BS424614
- dihydrobenzophenanthridine oxidase (EC 1.5.3.12): (RS)-tetrahydropapaverine + O2 = papaverine + H2O2
   note: natural substrates
   ids: BRENDA BS424418
- N1-acetylpolyamine oxidase (EC 1.5.3.13): N,N'-bis-(3-benzylaminopropyl)butane-1,4-diamine + O2 + H2O = N1-(3-benzylaminopropyl)butane-1,4-diamine + N-(3-aminopropyl)-N'-(3-Benzylaminopropyl)butane-1,4-diamine + H2O2
   note: natural substrates
   ids: BRENDA BS424912
- dihydrobenzophenanthridine oxidase (EC 1.5.3.12): (RS)-canadine + O2 = berberine + H2O2
   note: natural substrates
   ids: BRENDA BS424415
- N6-methyl-lysine oxidase (EC 1.5.3.4): epsilon-N-methyl groups in protein-bound methyllysine residues + O2 + H2O = demethylated lysine residues + formaldehyde + H2O2
   note: natural substrates, generic
   ids: BRENDA BS370177
- non-specific polyamine oxidase (EC 1.5.3.17): spermidine + O2 + H2O = putrescine + 3-aminobutanal + H2O2
   note: natural substrates
   ids: BRENDA BS425035
- non-specific polyamine oxidase (EC 1.5.3.17): thermospermine + O2 + H2O = norspermidine + 3-acetamidopropanal + H2O2
   note: natural substrates
   ids: BRENDA BS440410
- polyamine oxidase (propane-1,3-diamine-forming) (EC 1.5.3.14): spermine + O2 + H2O = 1,3-diaminopropane + 1-(3-aminopropylidene)pyrrolidin-1-ium + H2O2
   note: natural substrates
   ids: BRENDA BS407388
- sarcosine oxidase (formaldehyde-forming) (EC 1.5.3.1): sarcosine + 5,6,7,8-tetrahydrofolate + O2 = glycine + formaldehyde + H2O2
   note: natural substrates
   ids: BRENDA BS461688
- sarcosine oxidase (formaldehyde-forming) (EC 1.5.3.1): sarcosine + H2O2 + O2 = glycine + formaldehyde + H2O2
   note: natural substrates
   ids: BRENDA BS461689